MNXR181188: alcohol dehydrogenase [NAD(P)+]

Reaction: (1S,5S)-carveol (MNXM4886) + NADP(+) (MNXM5) = NADPH (MNXM738702) + Phellandral (MNXM74856)
Not balanced or not checked.
Compounds:
- (1S,5S)-carveol (MNXM4886; chebi:232), C10H16O, charge 0, SMILES C=C(C)[C@H]1CC=C(C)[C@@H](O)C1
- NADP(+) (MNXM5; chebi:58349), C21H25N7O17P3, charge -3, SMILES NC(=O)C1=CC=C[N+]([C@@H]2O[C@H](COP(=O)([O-])OP(=O)([O-])OC[C@H]3O[C@@H](N4C=NC5=C4N=CN=C5N)[C@H](OP(=O)([O-])[O-])[C@@H]3O)[C@@H](O)[C@H]2O)=C1
- NADPH (MNXM738702; chebi:57783), C21H26N7O17P3, charge -4, SMILES NC(=O)C1=CN([C@@H]2O[C@H](COP(=O)([O-])OP(=O)([O-])OC[C@H]3O[C@@H](N4C=NC5=C4N=CN=C5N)[C@H](OP(=O)([O-])[O-])[C@@H]3O)[C@@H](O)[C@H]2O)C=CC1
- Phellandral (MNXM74856; chebi:167401), C10H16O, charge 0, SMILES CC(C)C1CC=C(C=O)CC1
EC numbers: 1.1.1.71 (alcohol dehydrogenase [NAD(P)(+)])

The same reaction in each source database:
- ModelSEED rxn35852 (alcohol dehydrogenase [NAD(P)+]; ALCOHOL-DEHYDROGENASE-NADP+-RXN.c.metaexp.CPD-10052_CPD-12467_NADP_NADPH; alcohol dehydrogenase [NAD(P)]; alcohol:NAD(P)+ oxidoreductase; aldehyde reductase (NADPH/NADH); retinal reductase): NADP + H+ + (4S,6S)-cis-Carveol = NADPH + 4-isopropylcyclohexenecarbaldehyde
